acetovanillone
Homo sapiens, Comparative Toxicogenomics Database, MeSH C056165

Acetovanillone results in decreased susceptibility to protein:
- IL1B, TNF (PMID 21211511)

Interactions in context:
- [acetovanillone co-treated with AGT protein] results in increased expression of and affects the localization of NFE2L2 protein (PMID 27983965)
- acetovanillone inhibits the reaction [Glucose promotes the reaction [AGT protein results in increased phosphorylation of JAK2 protein]] (PMID 15677497)
- acetovanillone inhibits the reaction [Uric Acid results in increased expression of AKR1B1 mRNA] (PMID 30651350)
- acetovanillone inhibits the reaction [Cadmium results in increased phosphorylation of AKT1 protein] (PMID 26514923)
- acetovanillone inhibits the reaction [2-aminodiphenyl results in increased phosphorylation of ATF2 protein] (PMID 22288910)
- acetovanillone inhibits the reaction [Ethanol results in increased expression of CASP1 protein modified form] (PMID 26079697)
- acetovanillone inhibits the reaction [tetrachlorobenzoquinone results in increased secretion of CASP1 protein modified form] (PMID 26901245)
- acetovanillone inhibits the reaction [perfluorooctane sulfonic acid results in increased cleavage of CASP3 mRNA] (PMID 36988283)
- [tempol co-treated with UCF 101 co-treated with acetovanillone] inhibits the reaction [S-Nitrosoglutathione results in increased activity of CASP3 protein] (PMID 20153346)
- acetovanillone inhibits the reaction [TNF protein results in increased expression of CCL11 mRNA] (PMID 22414048)
- acetovanillone inhibits the reaction [Arsenic Trioxide results in increased secretion of CCL18 protein] (PMID 18424721)
- acetovanillone inhibits the reaction [Fructose results in increased secretion of CCL2 protein] (PMID 19158351)
- acetovanillone inhibits the reaction [Homocysteine results in increased expression of CCL2 mRNA] (PMID 16845898)
- acetovanillone inhibits the reaction [TNF protein results in increased expression of CCL2 mRNA] (PMID 22414048)
- acetovanillone inhibits the reaction [TNF protein results in increased expression of CCL2 protein] (PMID 22414048)
- acetovanillone inhibits the reaction [TNF protein results in increased expression of CCL5 protein] (PMID 22414048)
- acetovanillone inhibits the reaction [TNF protein results in increased expression of CCL7 mRNA] (PMID 22414048)
- acetovanillone inhibits the reaction [[Oxygen deficiency results in increased abundance of Reactive Oxygen Species] which results in increased expression of CD36 mRNA] (PMID 19640849)
- acetovanillone inhibits the reaction [sodium arsenite results in decreased expression of CDH1 protein] (PMID 39201564)
- acetovanillone inhibits the reaction [TNF protein results in increased expression of CSF2 mRNA] (PMID 22414048)
- acetovanillone inhibits the reaction [TNF protein results in increased expression of CXCL1 mRNA] (PMID 22414048)
- acetovanillone inhibits the reaction [TNF protein results in increased expression of CXCL1 protein] (PMID 22414048)
- acetovanillone inhibits the reaction [TNF protein results in increased expression of CXCL10 mRNA] (PMID 22414048)
- acetovanillone inhibits the reaction [vanadium pentoxide results in increased expression of CXCL10 mRNA] (PMID 18322232)
- acetovanillone inhibits the reaction [IL1B protein results in increased expression of CXCL8 mRNA] (PMID 27393034)
- acetovanillone inhibits the reaction [Lipopolysaccharides results in increased expression of CXCL8 mRNA] (PMID 20920494)
- acetovanillone inhibits the reaction [Lipopolysaccharides results in increased expression of CXCL8 protein] (PMID 20920494)
- acetovanillone inhibits the reaction [TNF protein results in increased expression of CXCL8 mRNA] (PMID 22414048)
- acetovanillone inhibits the reaction [TNF protein results in increased expression of CXCL8 protein] (PMID 22414048)
- acetovanillone inhibits the reaction [Glucose results in increased expression of and results in increased activity of CYBB protein] (PMID 19878672)
- acetovanillone inhibits the reaction [[Paraquat co-treated with Maneb] results in increased expression of CYBB mRNA] (PMID 30797899)
- acetovanillone inhibits the reaction [perfluorooctane sulfonic acid results in increased expression of CYCS protein] (PMID 36988283)
- acetovanillone inhibits the reaction [Cadmium results in increased phosphorylation of EGFR protein] (PMID 26514923)
- acetovanillone inhibits the reaction [IL1B promotes the reaction [EP300 protein binds to RELA protein]] (PMID 19281832)
- acetovanillone inhibits the reaction [Glucose results in increased secretion of FN1 protein] (PMID 15086456)
- acetovanillone inhibits the reaction [TNF protein results in increased expression of and results in increased secretion of FN1 protein] (PMID 16632126)
- acetovanillone inhibits the reaction [TNF protein results in increased expression of FN1 mRNA] (PMID 16632126)
- acetovanillone inhibits the reaction [tetrachlorobenzoquinone results in increased cleavage of GSDMD protein] (PMID 30378427)
- acetovanillone inhibits the reaction [Tetradecanoylphorbol Acetate results in decreased expression of GYPA protein] (PMID 20523355)
- acetovanillone inhibits the reaction [Oxygen deficiency results in increased expression of HIF1A protein] (PMID 23144690)
- acetovanillone inhibits the reaction [Ethanol results in increased secretion of HMGB1 protein] (PMID 26079697)
- acetovanillone inhibits the reaction [Cadmium Chloride results in increased activity of HMOX1 protein] (PMID 20934533)
- acetovanillone inhibits the reaction [Cadmium Chloride results in increased expression of HMOX1 mRNA] (PMID 20934533)
- acetovanillone inhibits the reaction [Cadmium Chloride results in increased expression of HMOX1 protein] (PMID 20934533)
- acetovanillone inhibits the reaction [mevastatin results in increased expression of HMOX1 protein] (PMID 39431643)
- acetovanillone inhibits the reaction [phenethyl isothiocyanate results in increased expression of HMOX1 protein] (PMID 26945724)
- acetovanillone inhibits the reaction [sodium arsenite results in increased expression of HMOX1 protein] (PMID 19414066)
- [tempol co-treated with UCF 101 co-treated with acetovanillone] inhibits the reaction [S-Nitrosoglutathione affects the localization of HTRA2 protein] (PMID 20153346)
- acetovanillone inhibits the reaction [2,4,5,2',4',5'-hexachlorobiphenyl results in increased expression of ICAM1 protein] (PMID 19632255)
- acetovanillone inhibits the reaction [Lipopolysaccharides results in increased expression of ICAM1 mRNA] (PMID 20920494)
- acetovanillone inhibits the reaction [Lipopolysaccharides results in increased expression of ICAM1 protein] (PMID 20920494)
- acetovanillone inhibits the reaction [tetrachlorobenzoquinone results in increased expression of ICAM1 protein] (PMID 26901245)
- acetovanillone inhibits the reaction [TNF protein results in increased expression of ICAM1 protein] (PMID 22414048)
- acetovanillone inhibits the reaction [vanadium pentoxide results in increased expression of IFNB1 mRNA] (PMID 18322232)
- acetovanillone inhibits the reaction [Asbestos, Crocidolite results in increased secretion of IL1B protein] (PMID 18403674)
- acetovanillone inhibits the reaction [IL1B protein affects the localization of NCF1 protein] (PMID 19281832)
- acetovanillone inhibits the reaction [IL1B protein results in increased abundance of Reactive Oxygen Species] (PMID 19281832, 27393034)
- acetovanillone inhibits the reaction [IL1B protein results in increased expression of MMP13 protein] (PMID 21211511)
- acetovanillone inhibits the reaction [IL1B protein results in increased expression of RELA protein modified form] (PMID 27393034)
- acetovanillone inhibits the reaction [IL1B protein results in increased expression of VCAM1 mRNA] (PMID 19281832)
- acetovanillone inhibits the reaction [IL1B protein results in increased expression of VCAM1 protein] (PMID 19281832)
- acetovanillone inhibits the reaction [tetrachlorobenzoquinone results in increased expression of IL1B protein] (PMID 26901245)
- acetovanillone inhibits the reaction [tetrachlorobenzoquinone results in increased secretion of IL1B protein modified form] (PMID 26901245)
- acetovanillone inhibits the reaction [TNF protein results in increased expression of IL6 mRNA] (PMID 22414048)
- acetovanillone inhibits the reaction [TNF protein results in increased expression of IL6 protein] (PMID 22414048)
- acetovanillone inhibits the reaction [Tetradecanoylphorbol Acetate results in increased expression of ITGA2B protein] (PMID 20523355)
- acetovanillone inhibits the reaction [Fatty Acids, Nonesterified results in increased expression of ITGAM mRNA] (PMID 16357311)
- acetovanillone inhibits the reaction [Tetradecanoylphorbol Acetate results in increased expression of ITGB3 protein] (PMID 20523355)
- acetovanillone inhibits the reaction [2-aminodiphenyl results in increased phosphorylation of and results in increased expression of JUN protein] (PMID 22288910)
- acetovanillone inhibits the reaction [perfluorooctane sulfonic acid results in increased expression of JUN mRNA] (PMID 36988283)
- acetovanillone inhibits the reaction [perfluorooctane sulfonic acid results in increased expression of JUN protein] (PMID 36988283)
- acetovanillone inhibits the reaction [2-aminodiphenyl results in increased phosphorylation of MAPK1 protein] (PMID 22288910)
- acetovanillone inhibits the reaction [Cadmium results in increased phosphorylation of MAPK1 protein] (PMID 26514923)
- acetovanillone inhibits the reaction [[Lipopolysaccharides results in increased abundance of Reactive Oxygen Species] which results in increased phosphorylation of MAPK1 protein] (PMID 21391979)
- acetovanillone inhibits the reaction [Lipopolysaccharides results in increased phosphorylation of MAPK1 protein] (PMID 24967690)
- acetovanillone inhibits the reaction [TNF protein results in increased phosphorylation of MAPK1 protein] (PMID 16632126)
- acetovanillone inhibits the reaction [2-aminodiphenyl results in increased phosphorylation of MAPK3 protein] (PMID 22288910)
- acetovanillone inhibits the reaction [Cadmium results in increased phosphorylation of MAPK3 protein] (PMID 26514923)
- acetovanillone inhibits the reaction [[Lipopolysaccharides results in increased abundance of Reactive Oxygen Species] which results in increased phosphorylation of MAPK3 protein] (PMID 21391979)
- acetovanillone inhibits the reaction [Lipopolysaccharides results in increased phosphorylation of MAPK3 protein] (PMID 24967690)
- acetovanillone inhibits the reaction [TNF protein results in increased phosphorylation of MAPK3 protein] (PMID 16632126)
- acetovanillone inhibits the reaction [Cadmium results in increased phosphorylation of MAPK8 protein] (PMID 26514923)
- acetovanillone inhibits the reaction [[Lipopolysaccharides results in increased abundance of Reactive Oxygen Species] which results in increased phosphorylation of MAPK8 protein] (PMID 21391979)
- acetovanillone inhibits the reaction [Lipopolysaccharides results in increased phosphorylation of MAPK8 protein] (PMID 24967690)
- acetovanillone inhibits the reaction [perfluorooctane sulfonic acid results in increased expression of MAPK8 mRNA] (PMID 36988283)
- acetovanillone inhibits the reaction [perfluorooctane sulfonic acid results in increased phosphorylation of MAPK8 protein] (PMID 36988283)
- acetovanillone inhibits the reaction [Cadmium results in increased phosphorylation of MAPK9 protein] (PMID 26514923)
- acetovanillone inhibits the reaction [[Lipopolysaccharides results in increased abundance of Reactive Oxygen Species] which results in increased phosphorylation of MAPK9 protein] (PMID 21391979)
- acetovanillone inhibits the reaction [Lipopolysaccharides results in increased phosphorylation of MAPK9 protein] (PMID 24967690)
- acetovanillone inhibits the reaction [TNF protein results in increased expression of MIF mRNA] (PMID 22414048)
- acetovanillone inhibits the reaction [tetrachlorobenzoquinone results in increased expression of MLKL protein] (PMID 30378427)
- acetovanillone inhibits the reaction [TNF protein results in increased expression of MMP13 protein] (PMID 21211511)
- acetovanillone inhibits the reaction [Hydrogen Peroxide results in increased expression of MMP9 mRNA] (PMID 26514923)
- acetovanillone inhibits the reaction [Tetradecanoylphorbol Acetate results in increased expression of MSR1 mRNA] (PMID 9614211)
- acetovanillone inhibits the reaction [2,2',4,6,6'-pentachlorobiphenyl results in increased phosphorylation of NCF1 protein] (PMID 20299304)
- acetovanillone inhibits the reaction [2,3',4,4',5-pentachlorobiphenyl results in increased phosphorylation of NCF1 protein] (PMID 20299304)
- acetovanillone inhibits the reaction [2,4,5,2',4',5'-hexachlorobiphenyl results in increased phosphorylation of NCF1 protein] (PMID 20299304)
- acetovanillone inhibits the reaction [3,4,5,3',4'-pentachlorobiphenyl results in increased phosphorylation of NCF1 protein] (PMID 20299304)
- acetovanillone inhibits the reaction [Arsenic Trioxide affects the localization of NCF1 protein] (PMID 18424721)
- acetovanillone inhibits the reaction [Glucose results in increased expression of and results in increased activity of NCF1 protein] (PMID 19878672)
- acetovanillone inhibits the reaction [Lipopolysaccharides affects the localization of NCF1 protein] (PMID 24967690)
- acetovanillone inhibits the reaction [mevastatin results in increased phosphorylation of NCF1 protein] (PMID 39431643)
- acetovanillone inhibits the reaction [N-Methylaspartate affects the localization of NCF1 protein] (PMID 26065936)
- acetovanillone inhibits the reaction [[sodium arsenite results in increased abundance of arsenite] which affects the localization of NFATC1 protein] (PMID 22564430)
- acetovanillone inhibits the reaction [Homocysteine results in increased phosphorylation of and results in increased activity of NFKBIA protein] (PMID 16845898)
- acetovanillone inhibits the reaction [tetrachlorobenzoquinone results in increased expression of and results in decreased ubiquitination of NLRP3 protein] (PMID 26901245)
- acetovanillone inhibits the reaction [Glucose results in decreased expression of NOS3 protein] (PMID 19878672)
- acetovanillone inhibits the reaction [[Paraquat co-treated with Maneb] results in increased expression of NOX1 mRNA] (PMID 30797899)
- acetovanillone inhibits the reaction [perfluorooctane sulfonic acid results in increased expression of NOX4 mRNA] (PMID 36988283)
- acetovanillone inhibits the reaction [perfluorooctane sulfonic acid results in increased expression of NOX4 protein] (PMID 36988283)
- acetovanillone inhibits the reaction [Glucose results in increased expression of OLR1 mRNA] (PMID 19878672)
- acetovanillone inhibits the reaction [arsenite results in increased oxidation of PARP1 protein] (PMID 34798142)
- acetovanillone inhibits the reaction [tert-Butylhydroperoxide results in increased cleavage of PARP1 protein] (PMID 29111459)
- acetovanillone inhibits the reaction [2-aminodiphenyl results in increased expression of PTGS2 protein] (PMID 22288910)
- acetovanillone inhibits the reaction [Lipopolysaccharides results in increased expression of PTGS2 protein] (PMID 24967690)
- acetovanillone inhibits the reaction [Particulate Matter results in increased expression of PTGS2 mRNA] (PMID 28495310)
- acetovanillone inhibits the reaction [Particulate Matter results in increased expression of PTGS2 protein] (PMID 28495310)
- acetovanillone inhibits the reaction [Ethanol results in increased expression of PYCARD protein] (PMID 26079697)
- acetovanillone inhibits the reaction [tetrachlorobenzoquinone results in increased expression of SELE protein] (PMID 26901245)
- acetovanillone inhibits the reaction [TNF protein results in increased expression of SERPINE1 mRNA] (PMID 22414048)
- acetovanillone inhibits the reaction [vanadium pentoxide results in increased phosphorylation of STAT1 protein] (PMID 18322232)
- acetovanillone inhibits the reaction [2,2',4,6,6'-pentachlorobiphenyl results in decreased expression of TJP1 protein] (PMID 20299304)
- acetovanillone inhibits the reaction [2,3',4,4',5-pentachlorobiphenyl results in decreased expression of TJP1 protein] (PMID 20299304)
- acetovanillone inhibits the reaction [2,4,5,2',4',5'-hexachlorobiphenyl results in decreased expression of TJP1 protein] (PMID 20299304)
- acetovanillone inhibits the reaction [3,4,5,3',4'-pentachlorobiphenyl results in decreased expression of TJP1 protein] (PMID 20299304)
- acetovanillone inhibits the reaction [tert-Butylhydroperoxide results in increased secretion of TNF protein] (PMID 29111459)
- acetovanillone inhibits the reaction [TNF protein results in increased abundance of Hydrogen Peroxide] (PMID 19608869)
- acetovanillone inhibits the reaction [TNF protein results in increased abundance of Superoxides] (PMID 19608869)
- acetovanillone inhibits the reaction [2,4,5,2',4',5'-hexachlorobiphenyl results in increased expression of VCAM1 protein] (PMID 19632255)
- acetovanillone inhibits the reaction [tetrachlorobenzoquinone results in increased expression of VCAM1 protein] (PMID 26901245)
- acetovanillone inhibits the reaction [sodium arsenite results in increased expression of VEGFA protein] (PMID 39201564)
- acetovanillone inhibits the reaction [sodium arsenite results in decreased expression of VIM protein] (PMID 39201564)

Effects on cell and tissue processes:
- acetovanillone inhibits the reaction [Indican results in increased aerobic respiration], in Kidney Tubules, Proximal, Cells, Cultured (PMID 20519374)
- acetovanillone inhibits the reaction [Oxygen deficiency inhibits the reaction [Etoposide results in increased apoptotic process]], in Skin, Cell Line, Tumor (PMID 23144690)
- acetovanillone inhibits the reaction [tert-Butylhydroperoxide results in increased apoptotic process], in Retina, Neuroglia, Cell Line, Transformed (PMID 29111459)
- acetovanillone affects the reaction [Paraquat results in increased cell death], in Astrocytes, Cell Line, Tumor (PMID 22289031)
- acetovanillone inhibits the reaction [erastin results in decreased cell growth], in Dopaminergic Neurons, Cell Line, Tumor (PMID 30797899)
- acetovanillone inhibits the reaction [[Paraquat co-treated with Maneb] results in decreased cell growth], in Dopaminergic Neurons, Cell Line, Tumor (PMID 30797899)
- ferrous chloride inhibits the reaction [acetovanillone inhibits the reaction [[Paraquat co-treated with Maneb] results in decreased cell growth]], in Dopaminergic Neurons, Cell Line, Tumor (PMID 30797899)
- acetovanillone inhibits the reaction [AGT protein results in increased cell migration], in Mesenteric Arteries, Myocytes, Smooth Muscle, Cells, Cultured (PMID 22295890)
- acetovanillone inhibits the reaction [[Paraquat co-treated with Maneb] results in decreased glutathione biosynthetic process], in Dopaminergic Neurons, Cell Line, Tumor (PMID 30797899)
- acetovanillone inhibits the reaction [chromium hexavalent ion results in increased hydrogen peroxide biosynthetic process], in Bronchi, Epithelial Cells, Cell Line (PMID 27323401)
- acetovanillone inhibits the reaction [[Paraquat co-treated with Maneb] results in increased lipid catabolic process], in Dopaminergic Neurons, Cell Line, Tumor (PMID 30797899)
- acetovanillone inhibits the reaction [Lipopolysaccharides results in increased NAD(P)H oxidase H2O2-forming activity], in Dermis, Fibroblasts, Cell Line (PMID 24967690)
- acetovanillone inhibits the reaction [mevastatin results in increased NAD(P)H oxidase H2O2-forming activity], in Heart, Fibroblasts, Cells, Cultured (PMID 39431643)
- acetovanillone inhibits the reaction [Hydrogen Peroxide results in increased negative regulation of lysosome organization], in Neural Stem Cells, Cell Line, Tumor, Lysosomes (PMID 30229906)
- acetovanillone inhibits the reaction [[Hydrogen Peroxide results in increased negative regulation of lysosome organization] which results in increased negative regulation of sequestering of zinc ion], in Neural Stem Cells, Cell Line, Tumor, Lysosomes (PMID 30229906)
- acetovanillone inhibits the reaction [Hydrogen Peroxide results in increased negative regulation of mitochondrion organization], in Neural Stem Cells, Cell Line, Tumor, Mitochondria (PMID 30229906)
- acetovanillone inhibits the reaction [Docetaxel results in increased positive regulation of apoptotic process], in Human Umbilical Vein Endothelial Cells (PMID 25634538)
- acetovanillone inhibits the reaction [perfluorooctane sulfonic acid results in increased positive regulation of apoptotic process], in HEK293 Cells (PMID 36988283)
- acetovanillone inhibits the reaction [Hydrogen Peroxide results in increased positive regulation of cell death], in Neural Stem Cells, Cell Line, Tumor, Mitochondria (PMID 30229906)
- acetovanillone inhibits the reaction [Tetradecanoylphorbol Acetate results in increased positive regulation of megakaryocyte differentiation], in Erythroblasts, Cell Line, Tumor (PMID 20523355)
- acetovanillone inhibits the reaction [Particulate Matter results in increased positive regulation of NAD(P)H oxidase activity], in Synovial Membrane, Fibroblasts, Cells, Cultured (PMID 28495310)
- acetovanillone inhibits the reaction [IL1B protein results in increased positive regulation of NF-kappaB transcription factor activity], in Stomach, Cell Line, Tumor (PMID 27393034)
- acetovanillone inhibits the reaction [Particulate Matter results in increased positive regulation of prostaglandin biosynthetic process], in Synovial Membrane, Fibroblasts, Cells, Cultured (PMID 28495310)
- acetovanillone inhibits the reaction [[Particulate Matter results in increased positive regulation of prostaglandin biosynthetic process] which results in increased chemical synthesis of Dinoprostone], in Synovial Membrane, Fibroblasts, Cells, Cultured (PMID 28495310)
- acetovanillone inhibits the reaction [Biological Products results in increased positive regulation of reactive oxygen species biosynthetic process], in Mammary Glands, Human, Cell Line, Tumor (PMID 28219700)
- acetovanillone inhibits the reaction [Hydrogen Peroxide results in increased positive regulation of reactive oxygen species biosynthetic process], in Neural Stem Cells, Cell Line, Tumor, Mitochondria (PMID 30229906)
- acetovanillone inhibits the reaction [N-Formylmethionine Leucyl-Phenylalanine results in increased positive regulation of reactive oxygen species biosynthetic process], in Neutrophils (PMID 17109845)
- acetovanillone inhibits the reaction [[N-Methylaspartate results in increased positive regulation of reactive oxygen species biosynthetic process] which results in increased abundance of Reactive Oxygen Species], in Neurons, Cell Line, Tumor (PMID 26065936)
- acetovanillone inhibits the reaction [Particulate Matter results in increased positive regulation of reactive oxygen species biosynthetic process], in Synovial Membrane, Fibroblasts, Cells, Cultured (PMID 28495310)
- acetovanillone inhibits the reaction [perfluorooctane sulfonic acid results in increased positive regulation of reactive oxygen species biosynthetic process], in HEK293 Cells (PMID 36988283)
- acetovanillone inhibits the reaction [Tetradecanoylphorbol Acetate results in increased positive regulation of reactive oxygen species biosynthetic process], in Neutrophils (PMID 17109845)
- acetovanillone inhibits the reaction [TNF protein results in increased positive regulation of reactive oxygen species biosynthetic process], in Arteries, Muscle, Smooth, Vascular, Cells, Cultured (PMID 16632126)
- acetovanillone inhibits the reaction [Hydrogen Peroxide results in increased positive regulation of sequestering of zinc ion], in Neural Stem Cells, Cell Line, Tumor, Mitochondria (PMID 30229906)
- [acetovanillone co-treated with cyanidin-3-O-beta-glucopyranoside] inhibits the reaction [AGT protein results in increased reactive oxygen species biosynthetic process], in Human Umbilical Vein Endothelial Cells, Cell Line (PMID 27983965)
- acetovanillone inhibits the reaction [AGT protein results in increased reactive oxygen species biosynthetic process], in Human Umbilical Vein Endothelial Cells, Cell Line (PMID 27983965)
- acetovanillone inhibits the reaction [AGT protein results in increased reactive oxygen species biosynthetic process], in Mesenteric Arteries, Myocytes, Smooth Muscle, Cells, Cultured (PMID 22295890)
- acetovanillone inhibits the reaction [Cadmium results in increased reactive oxygen species biosynthetic process], in Urinary Bladder, Epithelial Cells, Cell Line, Tumor (PMID 26514923)
- acetovanillone inhibits the reaction [Docetaxel results in increased reactive oxygen species biosynthetic process], in Human Umbilical Vein Endothelial Cells (PMID 25634538)
- acetovanillone inhibits the reaction [tert-Butylhydroperoxide results in increased reactive oxygen species biosynthetic process], in Retina, Neuroglia, Cell Line, Transformed (PMID 29111459)
- acetovanillone inhibits the reaction [Tetradecanoylphorbol Acetate results in increased reactive oxygen species biosynthetic process], in Endothelial Cells (PMID 10865939)
- acetovanillone inhibits the reaction [[Aldosterone affects reactive oxygen species metabolic process] which results in increased abundance of Reactive Oxygen Species], in Human Umbilical Vein Endothelial Cells, Intracellular Space (PMID 28214884)
- acetovanillone inhibits the reaction [[arsenite affects reactive oxygen species metabolic process] which results in increased abundance of Reactive Oxygen Species], in Epidermis, Keratinocytes, Cells, Cultured (PMID 34798142)
- acetovanillone inhibits the reaction [[arsenite affects reactive oxygen species metabolic process] which results in increased abundance of Reactive Oxygen Species], in U937 Cells (PMID 37659621)
- acetovanillone inhibits the reaction [[Graphite analog co-treated with Tetradecanoylphorbol Acetate] results in increased reactive oxygen species metabolic process], in Monocytes, Cell Line (PMID 25446327)
- acetovanillone inhibits the reaction [[Hydrogen Peroxide affects reactive oxygen species metabolic process] which results in increased abundance of Reactive Oxygen Species], in Human Umbilical Vein Endothelial Cells, Intracellular Space (PMID 28214884)
- acetovanillone inhibits the reaction [Lipopolysaccharides results in increased reactive oxygen species metabolic process], in Dermis, Fibroblasts, Cell Line (PMID 24967690)
- acetovanillone inhibits the reaction [[mevastatin results in increased reactive oxygen species metabolic process] which results in increased abundance of Reactive Oxygen Species], in Heart, Fibroblasts, Cells, Cultured (PMID 39431643)
- acetovanillone inhibits the reaction [chromium hexavalent ion results in increased superoxide anion generation], in Bronchi, Epithelial Cells, Cell Line (PMID 27323401)
- acetovanillone inhibits the reaction [[Paraquat co-treated with Maneb] results in increased superoxide anion generation], in Dopaminergic Neurons, Cell Line, Tumor (PMID 30797899)
